Type: synthetic organic

Targets:
α1A-adrenoceptor [Adra1a] (antagonist; pKi 7.7; rat; PMID 17639498)
α1B-adrenoceptor [Adra1b] (antagonist; pKi 6.9; rat; PMID 17639498)
α1D-adrenoceptor [Adra1d] (antagonist; pKi 7.7; rat; PMID 17639498)

Ligand: KMUP-1